guca1g (ZFIN:ZDB-GENE-050120-1)
Organism: Danio rerio
Type: Gene Ontology causal activity model

Annotated activities:
- guca1g has calcium ion binding [sequence similarity: PMID 15486694]
- guca1g has calcium sensitive guanylate cyclase activator activity [direct assay: PMID 21829700]
- guca1g has guanylate cyclase activator activity [sequence similarity: PMID 15486694]